Pathway figure: Activation of NEMO and IKB by multiple signaling pathways
Paper: Ubiquitination regulation of inflammatory responses through NF-κB pathway. Yunbing Wu, et al. Am J Transl Res. 2018;10(3):881-891. PMC5883129, F2
Candidate Homo sapiens genes, from OCR of the figure and alias matching: TRIM25, IRAK4, TRAF3, TRAF6, RELA

Caption: Ubiquitination plays a central role in the activation of NEMO and IκB by multiple signaling pathways, including those emanating from Toll-like receptors (TLRs), NOD-like receptors (NLRs) and RIG-I-like receptors (RLRs). In TLRs-mediated signaling, TLR4 promotes the gathering of MyD88, leading to activation of NF-κB and the production of pro-inflammation cytokines. In NOD2-mediated signaling, NALP3 protein promotes K63-linked polyubiquitination of RIP2, thus allowing the degradation of the IκB and NEMO to enable translocation of NF-κB proteins p50 and RelA to the nucleus, whose kinase activation stimulated the expression of inflammatory cytokines. RIG-I signaling pathways are regulated by TRAF6, which promote K63-linked polyubiquitination on TRAF6 and RIG-I to stimulate NEMO gathering.
